Pathway figure: Genetically-defined metabolic reprogramming in cancer
Paper: Genetically-defined metabolic reprogramming in cancer. Andrew R. Mullen, et al. Trends Endocrinol Metab. ;23(11):552-559. PMC3466334, F1
Candidate Homo sapiens genes, from OCR of the figure and alias matching: PHGDH, CIT, MAL

Caption: Glycolytic cancer cells convert glucose into pyruvate, which can then be oxidized in the mitochondria or converted into lactate. Cells containing enhanced expression of the enzyme phosphoglycerate dehydrogenase (PHGDH), either as the result of genomic amplification of its gene on chromosome 1p12 or through other mechanisms, divert 3-phosphoglycerate (3-PG) away from glycolysis into the serine/glycine biosynthetic pathway (red arrows), which generates a number of important metabolic intermediates. Along this pathway, transamination of 3-phospho-hydroxypyruvate (3-POHpyr) by the enzyme phosphoserine aminotransferase-1 (PSAT1) generates α-ketoglutarate (α-KG), which can then be oxidized in the tricarboxylic acid cycle (TCA). Serine and glycine are used to produce glutathione, proteins, nucleic acids, phospholipids and sphingolipids, and other molecules required for cell growth and proliferation. Abbreviations: Ac-coA, acetyl-coA; Cit, citrate; Isocit, isocitrate; Succ, succinate; Fum, fumarate; Mal, malate; OAA, oxaloacetate; NAD, nicotine adenine dinucleotide.
